Organism: Homo sapiens
Source: HGNC, mainclass

Members (70):
1. TRB, TRBC1, TRBC2, TRBD1, TRBJ1-1, TRBJ1-2, TRBJ1-3, TRBJ1-4, TRBJ1-5, TRBJ1-6, TRBJ2-1, TRBJ2-2, TRBJ2-3, TRBJ2-4, TRBJ2-5, TRBJ2-6, TRBJ2-7, TRBV10-1, TRBV10-2, TRBV10-3, TRBV11-1, TRBV11-2, TRBV11-3, TRBV12-3, TRBV12-4, TRBV12-5, TRBV13, TRBV14, TRBV16, TRBV17, TRBV18, TRBV19, TRBV2, TRBV20-1, TRBV23-1, TRBV24-1, TRBV25-1, TRBV27, TRBV28, TRBV29-1, TRBV3-1, TRBV30, TRBV4-1, TRBV4-2, TRBV4-3, TRBV5-1, TRBV5-3, TRBV5-4, TRBV5-5, TRBV5-6
2. TRBV5-7, TRBV5-8, TRBV6-1, TRBV6-2, TRBV6-3, TRBV6-4, TRBV6-5, TRBV6-6, TRBV6-7, TRBV6-8, TRBV6-9, TRBV7-1, TRBV7-2, TRBV7-3, TRBV7-4, TRBV7-6, TRBV7-7, TRBV7-8, TRBV7-9, TRBV9

Category: T cell receptor beta locus at 7q34